Phosphatidylethanolamine biosynthesis in Francisella tularensis subsp. holarctica (strain OSU18)

Class: Phospholipid metabolism

Sub-pathway: phosphatidylethanolamine from CDP-diacylglycerol
Step 2 of 2: Phosphatidylserine decarboxylase proenzyme, gene psd (FTH_0447), UniProt Q0BN99, EC 4.1.1.65
  a 1,2-diacyl-sn-glycero-3-phospho-L-serine + H(+) = a 1,2-diacyl-sn-glycero-3-phosphoethanolamine + CO2 [RHEA:20828]
  Cofactors: pyruvate
  Location: Cell membrane; Peripheral membrane protein
  Evidence for the pathway: by sequence model
